Relations of Homo sapiens (2-hydroxyphenyl)acetic acid in Recon X, through Pathway Commons
The pairs below are inferred automatically from reactions and complexes. Any citations are for those, not for the pair itself.

(2-hydroxyphenyl)acetic acid is produced from keto-phenylpyruvate.